MNXR171477: reaction in the MetaNetX namespace

Reaction: N(6),N(6)-dimethyl-L-lysyl(9)-[histone H3] + S-adenosyl-L-homocysteine = N(6)-methyl-L-lysyl(9)-[histone H3] + S-adenosyl-L-methionine
Not balanced or not checked.
Compounds:
- N(6),N(6)-dimethyl-L-lysyl(9)-[histone H3] (MNXM1091103; rheaG:15541)
- S-adenosyl-L-homocysteine (MNXM1102167; chebi:57856), C14H20N6O5S, charge 0, SMILES NC1=NC=NC2=C1N=CN2[C@@H]1O[C@H](CSCC[C@H]([NH3+])C(=O)[O-])[C@@H](O)[C@H]1O
- N(6)-methyl-L-lysyl(9)-[histone H3] (MNXM1091104; rheaG:15542)
- S-adenosyl-L-methionine (MNXM1363767; chebi:59789), C15H23N6O5S, charge 1, SMILES C[S+](CC[C@H]([NH3+])C(=O)[O-])C[C@H]1O[C@@H](N2C=NC3=C2N=CN=C3N)[C@H](O)[C@@H]1O

The same reaction in each source database:
- Rhea 60284: N(6)-methyl-L-lysyl(9)-[histone H3] + S-adenosyl-L-methionine = N(6),N(6)-dimethyl-L-lysyl(9)-[histone H3] + S-adenosyl-L-homocysteine + H(+)
